One subsystem of Published model iRS1597, a genome-scale metabolic model of Arabidopsis thaliana: 8 reactions and 18 genes.
The model file names no subsystems; reactions are grouped by the subsystem or pathway that their identifiers have in BiGG, VMH, KEGG or MetaCyc, so a group may be only a fragment of its pathway.

reaction | equation | compartment | EC | gene rule | PMID
ATP:pyruvate,phosphate phosphotransferase | Diphosphate + AMP + Phosphoenolpyruvate + 2 H+ -> ATP + Orthophosphate + Pyruvate | plastid | - | PPDK [AT4G15530] | -
2-Hydroxyethylenedicarboxylate carboxy-lyase (pyruvate-forming) | 2 H+ + 2-Hydroxyethylenedicarboxylate -> Pyruvate + CO | cytoplasm | - | AT4G09520 | -
acetyl adenylate:CoA acetyltransferase | AMP + Acetyl-CoA + H+ <-> CoA + Acetyl adenylate | cytoplasm | - | ACS [AT5G36880] | -
phosphate:oxaloacetate carboxy-lyase (adding | Orthophosphate + Oxaloacetate <-> H2O + CO2 + Phosphoenolpyruvate | cytoplasm | - | PPC1 [AT1G53310] or PPC4 [AT1G68750] or PPC2 [AT2G42600] or PPC3 [AT3G14940] | -
NTP:pyruvate O2-phosphotransferase | Phosphoenolpyruvate + NDP -> Pyruvate + Nucleoside triphosphate | cytoplasm | - | (AT3G04050 and AT3G25960 and AT3G52990 and AT3G55650 and AT3G55810 and AT4G26390 and AT5G08570 and AT5G56350 and AT5G63680) or AT3G49160 | -
acetyl-CoA:glyoxylate C-acetyltransferase (thioester-hydrolysing, | H2O + Acetyl-CoA + Glyoxylate <-> CoA + (S)-Malate | peroxisome | - | MLS [AT5G03860] | -
(R)-S-Lactoylglutathione hydrolase | H2O + (R)-S-Lactoylglutathione -> Glutathione + H+ + (R)-Lactate | cytoplasm | - | - | -
(R)-S-Lactoylglutathione methylglyoxal-lyase (isomerizing) | Glutathione + Methylglyoxal <-> (R)-S-Lactoylglutathione | cytoplasm | - | - | -

Subsystem: Pyruvate metabolism